Saccharomyces cerevisiae S288C: enzymatic reactions outside pathways, EC 3.5

Source: YeastPathways

Reactions:
- acetamide + H2O => acetate + ammonium (EC 3.5.1.4; RXN-14728)
   enzyme: putative amidase, encoded by AMD2 (YDR242W)
   enzyme: amidase, encoded by NTA1 (YJR062C)
- propionamide + H2O => propanoate + ammonium (EC 3.5.1.4; RXN-14727)
   enzyme: putative amidase, encoded by AMD2 (YDR242W)
   enzyme: amidase, encoded by NTA1 (YJR062C)
- 5-methylcytosine + H2O + H+ <=> thymine + ammonium (EC 3.5.4.1; RXN-14197)
   enzyme: 5-methylcytosine deaminase, encoded by FCY1 (YPR062W); cofactors: Zn2+; evidence: experimental, PMID 9000374
- H+ + 5-fluorocytosine + H2O <=> 5-fluorouracil + ammonium (EC 3.5.4.1; RXN-14129)
   enzyme: 5-fluorocytosine deaminase, encoded by FCY1 (YPR062W); cofactors: Zn2+; evidence: experimental, PMID 9000374
- (indole-3-yl)acetonitrile + 2 H2O => ammonium + (indol-3-yl)acetate (EC 3.5.5.1; RXN-1404)
   enzyme: nitrilase, encoded by NIT2 (YJL126W), NIT1 (YIL164C), NIT3 (YLR351C)
- H+ + an adenine34 in tRNA + H2O => a hypoxanthine 34 in tRNAs + ammonium (EC 3.5.4.33; RXN-13997)
   enzyme: tRNA(adenine34) deaminase, gene not recorded (protein CPX-1742)
- H+ + an adenine37 in tRNAala + H2O <=> a hypoxanthine37 in tRNAala + ammonium (EC 3.5.4.34; RXN-13996)
   enzyme: tRNA-specific adenosine deaminase subunit, encoded by TAD1 (YGL243W)
- a dihydroceramide + H2O => D-erythro-sphinganine + a carboxylate (EC 3.5.1.23; RXN-13733)
   enzyme: dihydroceramidase, encoded by YDC1 (YPL087W)
- aminomethylpyrimidine + H2O => 4-amino-2-methyl-5-pyrimidinemethanol + ammonium (EC 3.5.99.2; RXN-12613)
   enzyme: thiaminase II, encoded by THI20 (YOL055C); evidence: experimental, PMID 15967475, 21904031
- a [histone]-N6-acetyl-L-lysine + H2O => a [histone]-L-lysine + acetate (EC 3.5.1.98; 3.5.1.98-RXN)
   enzyme: histone deacetylase, encoded by HOS1 (YPR068C), HOS3 (YPL116W)
- acrylamide + H2O => ammonium + acrylate (EC 3.5.1.4; R311-RXN)
   enzyme: amidase, encoded by NTA1 (YJR062C), AMD2 (YDR242W)
- pyrazinamide + H2O => ammonium + pyrazine-2-carboxylate (EC 3.5.1.4; PYRAZIN-RXN)
   enzyme: putative amidase, encoded by AMD2 (YDR242W)
   enzyme: amidase, encoded by NTA1 (YJR062C)
- 2 H+ + H2O + (S)-ureidoglycolate <=> 2 ammonium + CO2 + glyoxylate (EC 3.5.1.116; UREIDOGLYCOLATE-HYDROLASE-RXN)
   enzyme: ureidoglycolate hydrolase, encoded by DAL3 (YIR032C)
- H2O + thiamine => H+ + 5-(2-hydroxyethyl)-4-methylthiazole + 4-amino-2-methyl-5-pyrimidinemethanol (EC 3.5.99.2; THIAMINASE-RXN)
   enzyme: thiaminase II, encoded by THI20 (YOL055C); inhibited by 4-amino-2-methyl-5-pyrimidinemethanol; evidence: experimental, PMID 15967475, 18028398, 21904031
- (indol-3-yl)acetamide + H2O => (indol-3-yl)acetate + ammonium (EC 3.5.1.4; RXNN-404)
   enzyme: amidase, encoded by NTA1 (YJR062C), AMD2 (YDR242W)
- 4-guanidinobutyramide + H2O => ammonium + 4-guanidinobutanoate (EC 3.5.1.4; GUANIDINOBUTANAMIDE-NH3-RXN)
   enzyme: amidase, encoded by NTA1 (YJR062C), AMD2 (YDR242W)
- H+ + dCMP + H2O => ammonium + dUMP (EC 3.5.4.12; DCMP-DEAMINASE-RXN)
   enzyme: deoxycytidylate deaminase, encoded by DCD1 (YHR144C); cofactors: Zn2+; inhibited by dTTP (allosteric); evidence: experimental, PMID 3023902
- H2O + a monocarboxylic acid amide => a monocarboxylate + ammonium (EC 3.5.1.4; AMIDASE-RXN)
   enzyme: amidase, encoded by NTA1 (YJR062C), AMD2 (YDR242W)
- H+ + H2O + adenosine => ammonium + inosine (EC 3.5.4.4; ADENODEAMIN-RXN)
   enzyme: adenosine deaminase, encoded by AAH1 (YNL141W)
- 5-oxo-L-proline + 2 H2O + ATP => H+ + L-glutamate + phosphate + ADP (EC 3.5.2.9; 5-OXOPROLINASE-ATP-HYDROLYSING-RXN)
   enzyme: 5-oxoprolinase (ATP-hydrolysing), encoded by OXP1 (YKL215C)
- a nitrile + 2 H2O => a carboxylate + ammonium (EC 3.5.5.1; 3.5.5.1-RXN)
   enzyme: nitrilase, encoded by NIT3 (YLR351C), NIT2 (YJL126W), NIT1 (YIL164C)
- a [protein]-N4-(N-acetyl-β-D-glucosaminyl)-L-asparagine + H2O => N-acetyl-β-glucosaminylamine + a [protein]-L-aspartate + H+ (EC 3.5.1.52; 3.5.1.52-RXN)
   enzyme: peptide:N-glycanase, encoded by PNG1 (YPL096W)
- a 6-(N-acetyl-α-D-glucosaminyl)-1-phosphatidyl-1D-myo-inositol + H2O => 6-(α-D-glucosaminyl)-1-phosphatidyl-1D-myo-inositol + acetate (EC 3.5.1.89; 3.1.1.69-RXN)
   enzyme: N-acetylglucosaminylphosphatidylinositol de-N-acetylase, encoded by GPI12 (YMR281W)
- Man9GlcNAc2-[protein]  (isomer 9A1,2,3B1,2,3) + H2O => a [protein]-L-aspartate + α-D-Man-(1→2)-α-D-Man-(1→2)-α-D-Man-(1→3)-[α-D-Man-(1→2)-α-D-Man-(1→3)-[α-D-Man-(1→2)-α-D-Man-(1→6)]-α-D-Man-(1→6)]-β-D-Man-(1→4)-β-D-GlcNAc-(1→4)-α-D-glucosaminylamine (EC 3.5.1.52; RXN-18912)
   enzyme: peptide:N-glycanase, encoded by PNG1 (YPL096W)
- 3-phenylpropionitrile + 2 H2O => 3-phenylpropanoate + ammonium (EC 3.5.5.1; RXN-18229)
   enzyme: nitrilase, encoded by NIT1 (YIL164C)
- an N-terminal L-glutaminyl-[protein] + H2O => an N-terminal L-glutamyl-[protein] + ammonium (EC 3.5.1.122; RXN-17879)
   enzyme: protein N-terminal glutamine amidohydrolase, encoded by NTA1 (YJR062C); evidence: experimental, PMID 7744855
- an N-terminal L-asparaginyl-[protein] + H2O => an N-terminal L-aspartyl-[protein] + ammonium (EC 3.5.1.121; RXN-17849)
   enzyme: protein N-terminal asparagine amidohydrolase, encoded by NTA1 (YJR062C); evidence: experimental, PMID 7744855
- 2-hydroxyisobutyramide + H2O => 2-hydroxy-2-methylpropanoate + ammonium (EC 3.5.1.4; RXN-17608)
   enzyme: putative amidase, encoded by AMD2 (YDR242W)
   enzyme: amidase, encoded by NTA1 (YJR062C)
- 2-hydroxy-2-methylpropanenitrile + 2 H2O <=> 2-hydroxy-2-methylpropanoate + ammonium (EC 3.5.5.1; RXN-17607)
   enzyme: nitrilase, encoded by NIT1 (YIL164C)
- (R)-N-formyl-β-hydroxy-L-kynurenine + H2O => (R)-β-hydroxy-L-kynurenine + formate + H+ (EC 3.5.1.9; RXN-17150)
   enzyme: arylformamidase, encoded by BNA7 (YDR428C)
- oxythiamine + H2O => 5-(2-hydroxyethyl)-4-methylthiazole + 5-(hydroxymethyl)-2-methyl-4(1H)-pyrimidinone + H+ (EC 3.5.99; RXN-14858)
   enzyme: thiaminase II, encoded by THI20 (YOL055C); evidence: experimental, PMID 15967475, 18028398, 21904031
- pyrithiamine + H2O + an oxidized electron carrier => 4-amino-2-methyl-5-pyrimidinemethanol + 2-(2-methylpyridin-3-yl)ethanol + a reduced two electron carrier (EC 3.5.99; RXN-14857)
   enzyme: thiaminase II, encoded by THI20 (YOL055C); evidence: experimental, PMID 15967475, 18028398, 21904031
